LTA4H: innate immunity interactions
Curated in InnateDB. Organism: Homo sapiens.

LTA4H interacts with ELAVL1 (physical association; LTA4H rna). anti bait coimmunoprecipitation, epithelial cell, cervical cancer cell line, PMID 19322201